Reaction: NADH + H(+) + O2 + 4alpha-methyl-5alpha-cholest-8-en-3beta-ol = 4alpha-hydroxymethyl-5alpha-cholest-8-en-3beta-ol + NAD(+) + H2O
Mass and charge balanced.
Compounds:
- NADH (MNXM10; chebi:57945), C21H27N7O14P2, charge -2, SMILES NC(=O)C1=CN([C@@H]2O[C@H](COP(=O)([O-])OP(=O)([O-])OC[C@H]3O[C@@H](N4C=NC5=C4N=CN=C5N)[C@H](O)[C@@H]3O)[C@@H](O)[C@H]2O)C=CC1
- H(+) (MNXM1; mnx:PROTON), H, charge 1, SMILES [H+]
- O2 (MNXM735438; chebi:15379), O2, charge 0, SMILES O=O
- 4alpha-methyl-5alpha-cholest-8-en-3beta-ol (MNXM736087; chebi:87051), C28H48O, charge 0, SMILES CC(C)CCC[C@@H](C)[C@H]1CC[C@H]2C3=C(CC[C@]12C)[C@@]1(C)CC[C@H](O)[C@@H](C)[C@@H]1CC3
- 4alpha-hydroxymethyl-5alpha-cholest-8-en-3beta-ol (MNXM726097; chebi:87053), C28H48O2, charge 0, SMILES CC(C)CCC[C@@H](C)[C@H]1CC[C@H]2C3=C(CC[C@]12C)[C@@]1(C)CC[C@H](O)[C@@H](CO)[C@@H]1CC3
- NAD(+) (MNXM8; chebi:57540), C21H26N7O14P2, charge -1, SMILES NC(=O)C1=CC=C[N+]([C@@H]2O[C@H](COP(=O)([O-])OP(=O)([O-])OC[C@H]3O[C@@H](N4C=NC5=C4N=CN=C5N)[C@H](O)[C@@H]3O)[C@@H](O)[C@H]2O)=C1
- H2O (WATER; mnx:WATER), H2O, charge 0, SMILES [H]O[H]

The same reaction in each source database:
- ModelSEED: NADH + O2 + H+ + 4alpha-methyl-cholesta-8-enol = H2O + NAD + 4alpha-hydroxymethyl-5alpha-cholesta-8-en-3beta-ol

Names: RXN66-20.c.metaexp.NAD_NADH; RXN66-20.e.metaexp.NAD_NADH; RXN66-20.r.metaexp.NAD_NADH
EC numbers: 1.14.13.72 (Transferred entry: 1.14.18.9)
Source identifiers: ModelSEED rxn37482, ModelSEED rxn37484, ModelSEED rxn37486
MetaNetX MNXR182375
